MNXR173614: R08930

Reaction: dTDP-4-dehydro-2,6-dideoxy-alpha-D-glucose = dTDP-4-dehydro-2,3,6-trideoxy-alpha-D-hexopyranose
Not balanced or not checked.
Compounds:
- dTDP-4-dehydro-2,6-dideoxy-alpha-D-glucose (MNXM5728; chebi:84537), C16H22N2O14P2, charge -2, SMILES CC1=CN([C@H]2C[C@H](O)[C@@H](COP(=O)([O-])OP(=O)([O-])O[C@@H]3C[C@@H](O)C(=O)[C@@H](C)O3)O2)C(=O)NC1=O
- dTDP-4-dehydro-2,3,6-trideoxy-alpha-D-hexopyranose (MNXM7332; chebi:90944), C16H22N2O13P2, charge -2, SMILES CC1=CN([C@H]2C[C@H](O)[C@@H](COP(=O)([O-])OP(=O)([O-])O[C@@H]3CCC(=O)[C@@H](C)O3)O2)C(=O)NC1=O

The same reaction in each source database:
- ModelSEED rxn15871 (R08930; TDP-4-keto-2,6-dideoxy-D-glucose 3,4-dehydratase; TDP-4-oxo-2,6-dideoxy-D-glucose 3,4-dehydratase; dTDP-4-oxo-2,6-dideoxy-D-glucose 3,4-dehydratase): dTDP-4-oxo-2,6-dideoxy-alpha-D-glucose = dTDP-4-oxo-2,3,6-trideoxy-D-glucose
